Pathway figure: Kidney analysis
Paper: RNA-seq analysis reveals TRPC genes to impact an unexpected number of metabolic and regulatory pathways. Karina Formoso, et al. Sci Rep. 2020;10:7227. PMC7190874, F7
Text mining of the figure suggests these Homo sapiens genes: PDK4, FABP4, CIDEA, NPY, IGFBP1, UCP1, LPL, SPARC, COL1A1, FASN, ITGAX, PCK1, FBN1, COL1A2, UBC, FN1

Caption: Kidney analysis. (A) Protein-protein interaction network generated with STRING from DEGs in the kidney. The network comprises 430 nodes and connected with 812 edges (p-value of 1.0 e-16). For the rest of the details see Fig. and also high resolution panel A in Supplementary information . (B) The graph shows the results from the pathway enrichment analyses for the DEGs obtained from the Kidney. The bars depict the negative logarithm of the false discovery rate (FDR). (C) Genes with the highest degree of connectivity obtained from the PPI network with Cytoscape. D.I–IV) Top four modules obtained from the PPI network using Cytoscape’s plugin MCODE (Red nodes: Upregulated in hepta KO mice; Green nodes: Downregulated in heptaKO mice).
